(S)-allantoin degradation in Escherichia coli O157:H7 (strain EC4115 / EHEC)

Class: Nitrogen metabolism

Member: Ureidoglycolate lyase, gene allA (ECH74115_0606), UniProt B5YPM2, EC 4.3.2.3
  (S)-ureidoglycolate = urea + glyoxylate [RHEA:11304]
  Cofactors: Ni(2+)
  Function: Catalyzes the catabolism of the allantoin degradation intermediate (S)-ureidoglycolate, generating urea and glyoxylate. Involved in the anaerobic utilization of allantoin as sole nitrogen source. Reinforces the induction of genes involved in the degradation of allantoin and glyoxylate by producing glyoxylate.
  Evidence for the pathway: by sequence model
